Relations of Homo sapiens ETNK1 in HumanCyc, through Pathway Commons
The pairs below are inferred automatically from reactions and complexes. Any citations are for those, not for the pair itself.

ETNK1 catalyses a step that follows the step catalysed by ENPP2 [PMID 11044454, 12176993]; FAAH [PMID 9122178, 9822713, 11044454, 17015445, 19915674, 19926788]; FAAH2 [PMID 11044454, 17015445]; NAAA [PMID 10431820, 11044454, 22040171]; PTDSS2 [PMID 9642289, 11044454, 19014349, 19915674].